RHEA:56252: 3-O-[N-acetyl-beta-D-glucosaminyl-(1->2)-alpha-D-mannosyl]-L-seryl-[protein] + UDP-N-acetyl-alpha-D-glucosamine = O(3)-{N-acetyl-beta-D-glucosaminyl-(1->2)-[N-acetyl-beta-D-glucosaminyl-(1->6)]-alpha-D-mannosyl}-L-seryl-[protein] + UDP + H(+)

Left side:
- 3-O-[N-acetyl-beta-D-glucosaminyl-(1->2)-alpha-D-mannosyl]-L-seryl-[protein]: GENERIC:14438; reactive part O(3)-[N-acetyl-beta-D-glucosaminyl-(1->2)-alpha-D-mannosyl]-L-serine residue (CHEBI:140080)
- UDP-N-acetyl-alpha-D-glucosamine [UDP-N-acetyl-α-D-glucosamine(2−)]: CHEBI:57705; formula C17H25N3O17P2, charge -2; SMILES CC(=O)N[C@H]1[C@@H](OP(=O)([O-])OP(=O)([O-])OC[C@H]2O[C@@H](n3ccc(=O)[nH]c3=O)[C@H](O)[C@@H]2O)O[C@H](CO)[C@@H](O)[C@@H]1O
Right side:
- O(3)-{N-acetyl-beta-D-glucosaminyl-(1->2)-[N-acetyl-beta-D-glucosaminyl-(1->6)]-alpha-D-mannosyl}-L-seryl-[protein]: GENERIC:14440; reactive part O(3)-{N-acetyl-beta-D-glucosaminyl-(1->2)-[N-acetyl-beta-D-glucosaminyl-(1->6)]-alpha-D-mannosyl}-L-serine residue (CHEBI:140085)
- UDP [UDP(3−)]: CHEBI:58223; formula C9H11N2O12P2, charge -3; SMILES O=c1ccn([C@@H]2O[C@H](COP(=O)([O-])OP(=O)([O-])[O-])[C@@H](O)[C@H]2O)c(=O)[nH]1
- H(+) [hydron]: CHEBI:15378; formula H, charge 1; SMILES [H+]
Reaction SMILES (left to right): *N[C@@H](CO[C@H]1O[C@H](CO)[C@@H](O)[C@H](O)[C@@H]1O[C@@H]1O[C@H](CO)[C@@H](O)[C@H](O)[C@H]1NC(C)=O)C(*)=O.CC(=O)N[C@H]1[C@@H](OP(=O)([O-])OP(=O)([O-])OC[C@H]2O[C@@H](N3C=CC(=O)NC3=O)[C@H](O)[C@@H]2O)O[C@H](CO)[C@@H](O)[C@@H]1O>>*N[C@@H](CO[C@H]1O[C@H](CO[C@]2([H])O[C@H](CO)[C@@H](O)[C@H](O)[C@H]2NC(C)=O)[C@@H](O)[C@H](O)[C@@H]1O[C@@H]1O[C@H](CO)[C@@H](O)[C@H](O)[C@H]1NC(C)=O)C(*)=O.O=C1C=CN([C@@H]2O[C@H](COP(=O)([O-])OP(=O)([O-])[O-])[C@@H](O)[C@H]2O)C(=O)N1.[H+]
Status: approved, chemically balanced.
Cross-references: MetaCyc RXN-18949; KEGG R07621

Enzymes curated in Swiss-Prot (2 proteins, 2 organisms):
- Homo sapiens (Human): MGAT5B, Alpha-1,6-mannosylglycoprotein 6-beta-N-acetylglucosaminyltransferase B (Q3V5L5; experimental; PMID:12941944, PMID:14617637, PMID:14623122)
- Mus musculus (Mouse): Mgat5b, Alpha-1,6-mannosylglycoprotein 6-beta-N-acetylglucosaminyltransferase B (Q765H6; by similarity)

Literature: PMID:6216250, PMID:1531335, PMID:8428922, PMID:14623122, PMID:2834054, PMID:11872751, PMID:8393437, PMID:12941944
